RIOX1 (chromosome 14 open reading frame 169)
Signalling relations curated in SPIKE. Organism: Homo sapiens.

- Downstream: RIOX1 inhibits (-) SP7 by transcription regulation [Sinha 2010, PMID 19927124]
- Interacts with: SP7 (IP) [PMID 19927124]